Regulon: CadR-PbrR regulon
Species: Sphingopyxis alaskensis RB2256
Database: RegPrecise 3
Biological process: Lead resistance; Cadmium resistance
Effector: Lead ion, (Pb2+); Cadmium, ion (Cd2+)
Regulator family: MerR
Regulator locus tag: Sala_2558, Sala_2443
Regulog: CadR-PbrR - Sphingomonadales
Regulator type: Transcription factor
Regulation mode: activator
Size: 8 genes in 2 operons
Method: comparative genomics reconstruction; positions are relative to the first gene's start codon

Regulated operons:
- czcD-pbrT. Site: CTTCTACAGTTACTGGAGGTT at -34 (score 5.4). Genes: czcD (Sala_2560): Co/Zn/Cd efflux protein; pbrT (Sala_2561): Pb(II) uptake protein, ILT family.
- czcD-Sala_2445-Sala_2446-czcC-czcB-czcA. Site: ATCCTCCAGTGACTGGAGGAT at -19 (score 6.2). Genes: czcD (Sala_2444): Co/Zn/Cd efflux protein; Sala_2445: hypothetical protein; Sala_2446: hypothetical protein; czcC (Sala_2447): Heavy metal efflux RND outer membrane protein; czcB (Sala_2448): Heavy metal efflux RND transporter, membrane fusion protein; czcA (Sala_2449): Heavy metal efflux RND transmembrane protein.
